Pathway figure: Preclinical and clinical studies of the NEDD9 scaffold protein in cancer and other diseases
Paper: Preclinical and clinical studies of the NEDD9 scaffold protein in cancer and other diseases. Elena Shagisultanova, et al. Gene. ;567(1):1-11. PMC4458429, F2
Candidate Homo sapiens genes, from OCR of the figure and alias matching: SRC, PXN, CRKL, NEDD9, SYK, MTOR

Caption: NEDD9 co-localizes and interacts with BCR-ABL and its adaptor protein CRKL [, ], likely serving as a hub [] for an assembly of protein complexes between CRKL and its downstream effectors: SYK [], C3G [], BRAF, SAPK, JNK [], and STAT5 []. SRC family kinase Syk induces the PI3K/AKT/MTOR pathway enhancing cell survival []; activation of the RAS/RAF/MEK/ERK pathway drives cell proliferation; transcription factors STAT5 and JNK activate transcription of a large number of target genes []. Signaling through B-cell receptor, chemokine receptor and/or integrins lead to NEDD9 activation by the FAK/SRC/PXN complex; active NEDD9, in turn, helps to support continuous activation of FAK and SRC []. Phosphorylated NEDD9 binds CRKL and promotes migration and chemotaxis through activation of WASP/ARP2/3 signaling (reviewed in [, ]). ABL-mediated tyrosine phosphorylation of NEDD9 and binding of C3G leads to activation of Rap1 and migration/chemotaxis of lymphoid cells []. ARP2/3 - protein complex regulating actin cytoskeleton; WASP - Wiskott-Aldrich syndrome family protein; CRKL - adaptor protein encoded by V-crk avian sarcoma virus CT10 oncogene homolog; PXN – paxillin; FAK – focal adhesion kinase; SRC – (short for sarcoma), proto-oncogene non-receptor tyrosine kinase Src; RAF – family of serine/threonine protein kinases controlling cell proliferation; activation of RAF kinases requires interaction with RAS-GTPases; SYK - spleen tyrosine kinase; JNK – c-Jun N-terminal kinase; SAPK – stress-activated protein kinase; STAT – signal transducers and activators of transcription.
